iAF1260b: Lipopolysaccharide Biosynthesis / Recycling
Organism: Escherichia coli str. K-12 substr. MG1655
68 reactions and 47 genes.
The model file names no subsystems; reactions are grouped by the subsystem or pathway that their identifiers have in BiGG, VMH, KEGG or MetaCyc, so a group may be only a fragment of its pathway.

1. Enterobacterial common antigen transferase (flippase, cytoplasm to periplasm) (ECAtpp)
   Undecaprenyl-diphospho N-acetylglucosamine-N-acetylmannosaminuronate-N-acetamido-4,6-dideoxy-D-galactose [cytosol] → Undecaprenyl-diphospho N-acetylglucosamine-N-acetylmannosaminuronate-N-acetamido-4,6-dideoxy-D-galactose [periplasm]
   Genes: wzxE [b3792]

2. Enterobacterial common antigen polymerase (periplasm) (ECAP1pp)
   2 Undecaprenyl-diphospho N-acetylglucosamine-N-acetylmannosaminuronate-N-acetamido-4,6-dideoxy-D-galactose → (enterobacterial common antigen)x2 undecaprenyl-diphosphate + H+ + Undecaprenyl diphosphate  (periplasm)
   Genes: wzyE [b3793] and wzzE [b3785]

3. Enterobacterial common antigen polymerase (periplasm) (ECAP2pp)
   (enterobacterial common antigen)x2 undecaprenyl-diphosphate + Undecaprenyl-diphospho N-acetylglucosamine-N-acetylmannosaminuronate-N-acetamido-4,6-dideoxy-D-galactose → (enterobacterial common antigen)x3 undecaprenyl-diphosphate + H+ + Undecaprenyl diphosphate  (periplasm)
   Genes: wzyE [b3793] and wzzE [b3785]

4. Enterobacterial common antigen polymerase (periplasm) (ECAP3pp)
   (enterobacterial common antigen)x3 undecaprenyl-diphosphate + Undecaprenyl-diphospho N-acetylglucosamine-N-acetylmannosaminuronate-N-acetamido-4,6-dideoxy-D-galactose → (enterobacterial common antigen)x4 undecaprenyl-diphosphate + H+ + Undecaprenyl diphosphate  (periplasm)
   Genes: wzyE [b3793] and wzzE [b3785]

5. Enterobacterial common antigen (x4) O-antigen ligase (periplasm) (ECA4OALpp)
   Core oligosaccharide lipid A + (enterobacterial common antigen)x4 undecaprenyl-diphosphate → (enterobacterial common antigen)x4 core oligosaccharide lipid A + H+ + Undecaprenyl diphosphate  (periplasm)
   Genes: waaL [b3622]

6. Enterobacterial common antigen (x4) core oligosaccharide lipid A transport (periplasm to extracellular) (ECA4COLIPAtex)
   (enterobacterial common antigen)x4 core oligosaccharide lipid A [periplasm] → (enterobacterial common antigen)x4 core oligosaccharide lipid A [extracellular space]

7. 3-deoxy -D-manno-octulosonic -acid 8-phosphate synthase (KDOPS), EC 2.5.1.55
   D-Arabinose 5-phosphate + H2O + Phosphoenolpyruvate → 3-Deoxy-D-manno-octulosonate 8-phosphate + Phosphate  (cytosol)
   Genes: kdsA [b1215]

8. 3-deoxy-manno-octulosonate-8-phosphatase (KDOPP), EC 3.1.3.45
   H2O + 3-Deoxy-D-manno-octulosonate 8-phosphate → 3-Deoxy-D-manno-2-octulosonate + Phosphate  (cytosol)
   Genes: kdsC [b3198]

9. 3-deoxy-manno-octulosonate cytidylyltransferase (KDOCT2), EC 2.7.7.38
   CTP + 3-Deoxy-D-manno-2-octulosonate → CMP-3-deoxy-D-manno-octulosonate + Diphosphate  (cytosol)
   Genes: kdsB [b0918]

10. 3-deoxy-D-manno-octulosonic acid transferase (MOAT), EC 2.4.99.12
   CMP-3-deoxy-D-manno-octulosonate + 2,3,2'3'-Tetrakis(beta-hydroxymyristoyl)-D-glucosaminyl-1,6-beta-D-glucosamine 1,4'-bisphosphate → CMP + H+ + KDO-lipid IV(A)  (cytosol)
   Genes: waaA [b3633]

11. 3-deoxy-D-manno-octulosonic acid transferase (MOAT2), EC 2.4.99.13
   CMP-3-deoxy-D-manno-octulosonate + KDO-lipid IV(A) → CMP + H+ + KDO(2)-lipid IV(A)  (cytosol)
   Genes: waaA [b3633]

12. Endotoxin Synthesis (palmitoleoyl ACP) (EDTXS3)
   Cis-hexadec-9-enoyl-[acyl-carrier protein] (n-C16:1) + KDO(2)-lipid IV(A) → Acyl carrier protein + KDO(2)-lipid IV(A) with palmitoleoyl  (cytosol)
   Genes: lpxP [b2378]

13. UDP-N-acetylglucosamine acyltransferase (UAGAAT), EC 2.3.1.129
   (R)-3-Hydroxytetradecanoyl-[acyl-carrier protein] + UDP-N-acetyl-D-glucosamine ⇌ Acyl carrier protein + UDP-3-O-(3-hydroxytetradecanoyl)-N-acetylglucosamine  (cytosol)
   Genes: acpP [b1094] and lpxA [b0181]

14. UDP-3-O-acetylglucosamine deacetylase (UHGADA), EC 3.5.1.108
   H2O + UDP-3-O-(3-hydroxytetradecanoyl)-N-acetylglucosamine → Acetate + UDP-3-O-(3-hydroxytetradecanoyl)-D-glucosamine  (cytosol)
   Genes: lpxC [b0096]

15. UDP-3-O-(3-hydroxymyristoyl)glucosamine acyltransferase (U23GAAT), EC 2.3.1.191
   (R)-3-Hydroxytetradecanoyl-[acyl-carrier protein] + UDP-3-O-(3-hydroxytetradecanoyl)-D-glucosamine → Acyl carrier protein + H+ + UDP-2,3-bis(3-hydroxytetradecanoyl)glucosamine  (cytosol)
   Genes: lpxD [b0179]

16. Lipid A disaccaride synthase (LPADSS), EC 2.4.1.182
   2,3-Bis(3-hydroxytetradecanoyl)-beta-D-glucosaminyl 1-phosphate + UDP-2,3-bis(3-hydroxytetradecanoyl)glucosamine → H+ + Lipid A Disaccharide + UDP  (cytosol)
   Genes: lpxB [b0182]

17. Tetraacyldisaccharide 4'kinase (TDSK), EC 2.7.1.130
   ATP + Lipid A Disaccharide → ADP + H+ + 2,3,2'3'-Tetrakis(beta-hydroxymyristoyl)-D-glucosaminyl-1,6-beta-D-glucosamine 1,4'-bisphosphate  (cytosol)
   Genes: lpxK [b0915]

18. UDP-sugar hydrolase (USHD), EC 3.6.1.54
   H2O + UDP-2,3-bis(3-hydroxytetradecanoyl)glucosamine → 2 H+ + 2,3-Bis(3-hydroxytetradecanoyl)-beta-D-glucosaminyl 1-phosphate + UMP  (cytosol)
   Genes: lpxH [b0524]

19. Endotoxin Synthesis (myristoyl transferase) (EDTXS4)
   KDO(2)-lipid IV(A) with palmitoleoyl + Myristoyl-ACP (n-C14:0ACP) → Acyl carrier protein + Cold adapted KDO(2)-lipid (A)  (cytosol)
   Genes: lpxM [b1855]

20. Lipid (cold) A transport via ABC system (periplasm) (LIPACabcpp)
   ATP [cytosol] + H2O [cytosol] + Cold adapted KDO(2)-lipid (A) [cytosol] → ADP [cytosol] + H+ [cytosol] + Cold adapted KDO(2)-lipid (A) [periplasm] + Phosphate [cytosol]
   Genes: msbA [b0914]

21. Cold lipid A transport via vector (periplasm to extracellular) (CLIPAtex)
   Cold adapted KDO(2)-lipid (A) [periplasm] → Cold adapted KDO(2)-lipid (A) [extracellular space]

22. Endotoxin Synthesis (lauroyl transferase) (EDTXS1), EC 2.3.1.241
   Dodecanoyl-ACP (n-C12:0ACP) + KDO(2)-lipid IV(A) → Acyl carrier protein + KDO(2)-lipid IV(A) with laurate  (cytosol)
   Genes: lpxL [b1054]

23. Endotoxin Synthesis (myristoyl transferase) (EDTXS2), EC 2.3.1.243
   KDO(2)-lipid IV(A) with laurate + Myristoyl-ACP (n-C14:0ACP) → Acyl carrier protein + KDO(2)-lipid (A)  (cytosol)
   Genes: lpxM [b1855]

24. Heptosyltransferase I (LPS core synthesis) (HEPT1), EC 2.4
   ADP-L-glycero-D-manno-heptose + KDO(2)-lipid (A) → ADP + H+ + Heptosyl-kdo2-lipidA  (cytosol)
   Genes: waaC [b3621]

25. Heptosyltransferase II (LPS core synthesis) (HEPT2), EC 2
   ADP-L-glycero-D-manno-heptose + Heptosyl-kdo2-lipidA → ADP + H+ + Heptosyl-heptosyl-kdo2-lipidA  (cytosol)
   Genes: waaF [b3620]

26. LPS heptose kinase I (LPS core synthesis) (HEPK1)
   ATP + Heptosyl-heptosyl-kdo2-lipidA → ADP + H+ + Phospho-heptosyl-heptosyl-kdo2-lipidA  (cytosol)
   Genes: waaP [b3630]

27. Heptosyltransferase III (LPS core synthesis) (HEPT3)
   ADP-L-glycero-D-manno-heptose + Phospho-heptosyl-heptosyl-kdo2-lipidA → ADP + H+ + Heptosyl-phospho-heptosyl-heptosyl-kdo2-lipidA  (cytosol)
   Genes: waaQ [b3632]

28. LPS heptose kinase II (LPS core synthesis) (HEPK2)
   ATP + Heptosyl-phospho-heptosyl-heptosyl-kdo2-lipidA → ADP + H+ + Phospho-heptosyl-phospho-heptosyl-heptosyl-kdo2-lipidA  (cytosol)
   Genes: waaY [b3625]

29. 3-deoxy-D-manno-octulosonic acid transferase III (LPS core biosynthesis) (MOAT3C)
   CMP-3-deoxy-D-manno-octulosonate + Phospho-heptosyl-phospho-heptosyl-heptosyl-kdo2-lipidA → CMP + H+ + Kdo-phospho-heptosyl-phospho-heptosyl-heptosyl-kdo2-lipidA  (cytosol)
   Genes: waaZ [b3624]

30. Rhamnosyltransferase I (LPS core biosynthesis) (RHAT1)
   DTDP-L-rhamnose + Kdo-phospho-heptosyl-phospho-heptosyl-heptosyl-kdo2-lipidA → DTDP + H+ + Inner core oligosaccharide lipid A (E coli)  (cytosol)
   Genes: waaS [b3629]

31. Glucosyltransferase I (LPS core synthesis) (GLCTR1)
   Inner core oligosaccharide lipid A (E coli) + UDPglucose → Glucosyl-inner core oligosaccharide lipid A + H+ + UDP  (cytosol)
   Genes: waaG [b3631]

32. Galactosyltransferase I (LPS core synthesis) (GALT1)
   Glucosyl-inner core oligosaccharide lipid A + UDPglucose → Galactosyl-glucosyl-inner core oligosaccharide lipid A + H+ + UDP  (cytosol)
   Genes: waaB [b3628]

33. Glucosyltransferase II (LPS core synthesis) (GLCTR2)
   Galactosyl-glucosyl-inner core oligosaccharide lipid A + UDPglucose → Glucosyl-galactosyl-glucosyl-inner core oligosaccharide lipid A + H+ + UDP  (cytosol)
   Genes: waaO [b3627]

34. Glucosyltransferase III (LPS core synthesis) (GLCTR3)
   Glucosyl-galactosyl-glucosyl-inner core oligosaccharide lipid A + UDPglucose → Glucosyl-glucosyl-galactosyl-glucosyl-inner core oligosaccharide lipid A + H+ + UDP  (cytosol)
   Genes: waaJ [b3626]

35. Heptosyltransferase IV (LPS core synthesis) (HEPT4), EC 2.4.1.56
   ADP-L-glycero-D-manno-heptose + Glucosyl-glucosyl-galactosyl-glucosyl-inner core oligosaccharide lipid A → ADP + Core oligosaccharide lipid A + H+  (cytosol)
   Genes: waaU [b3623]

36. Core oligosaccharide lipid A transport via ABC system (periplasm) (COLIPAabcpp)
   ATP [cytosol] + Core oligosaccharide lipid A [cytosol] + H2O [cytosol] → ADP [cytosol] + Core oligosaccharide lipid A [periplasm] + H+ [cytosol] + Phosphate [cytosol]
   Genes: msbA [b0914]

37. Core oligosaccharide lipid A transport via vector (periplasm to extracellular) (COLIPAtex)
   Core oligosaccharide lipid A [periplasm] → Core oligosaccharide lipid A [extracellular space]

38. Core oligosaccharide lipid A:hexadecanoate transferase (n-C16:0) (extracellular membrane) (LIPAHT2ex)
   Core oligosaccharide lipid A + H+ + Hexadecanoate (n-C16:0) → H2O + Hepta-acylated core oligosaccharide lipid A (E. coli)  (extracellular space)
   Genes: pagP [b0622]

39. 4-amino-4-deoxy-L-arabinotransferase (LPS lipid A modification, periplasmic face of membrane)) (LA4NTpp)
   Core oligosaccharide lipid A + Undecaprenyl phosphate-4-amino-4-deoxy-L-arabinose → 4-Amino-4-deoxy-L-arabinose modified core oligosaccharide lipid A + Undecaprenyl phosphate  (periplasm)
   Genes: arnT [b2257]

40. Arabinose modified core oligosaccharide lipid A transport via vector (periplasm to extracellular) (ACOLIPAtex)
   4-Amino-4-deoxy-L-arabinose modified core oligosaccharide lipid A [periplasm] → 4-Amino-4-deoxy-L-arabinose modified core oligosaccharide lipid A [extracellular space]

41. Undecaprenyl phosphate transport (cytoplasm to periplasm) (UDCPPtppi)
   Undecaprenyl phosphate [periplasm] → Undecaprenyl phosphate [cytosol]

42. Undecaprenyl phosphate-L-Ara4FN transferase (UPLA4FNT)
   Undecaprenyl phosphate + Uridine 5''-diphospho-{beta}-4-deoxy-4-formamido-L-arabinose → Undecaprenyl phosphate-4-amino-4-formyl-L-arabinose + UDP  (cytosol)
   Genes: arnC [b2254]

43. Undecaprenyl phosphate-L-Ara4FN formylase (UPLA4FNF)
   H2O + Undecaprenyl phosphate-4-amino-4-formyl-L-arabinose → Formate + Undecaprenyl phosphate-4-amino-4-deoxy-L-arabinose  (cytosol)

44. Transport (cytoplasm to periplasm) (ULA4Ntppi)
   Undecaprenyl phosphate-4-amino-4-deoxy-L-arabinose [cytosol] → Undecaprenyl phosphate-4-amino-4-deoxy-L-arabinose [periplasm]

45. O16 anitgen (x4) ligase (periplasm) (O16A4Lpp)
   Core oligosaccharide lipid A + (O16 antigen)x4 undecaprenyl diphosphate → H+ + (O16 antigen)x4 core oligosaccharide lipid A + Undecaprenyl diphosphate  (periplasm)
   Genes: waaL [b3622]

46. O16 antigen (x4) core oligosaccharide lipid A transport (periplasm to extracellular) (O16A4COLIPAtex)
   (O16 antigen)x4 core oligosaccharide lipid A [periplasm] → (O16 antigen)x4 core oligosaccharide lipid A [extracellular space]

47. Lipid A transport via ABC system (periplasm) (LIPAabcpp)
   ATP [cytosol] + H2O [cytosol] + KDO(2)-lipid (A) [cytosol] → ADP [cytosol] + H+ [cytosol] + KDO(2)-lipid (A) [periplasm] + Phosphate [cytosol]
   Genes: msbA [b0914]

48. Lipid A transport via vector (periplasm to extracellular) (LIPAtex)
   KDO(2)-lipid (A) [periplasm] → KDO(2)-lipid (A) [extracellular space]

49. Lipid A:hexadecanoate transferase (n-C16:0) (extracellular membrane) (LIPAHTex)
   H+ + Hexadecanoate (n-C16:0) + KDO(2)-lipid (A) → H2O + Hepta-acylated KDO(2)-lipid (A)  (extracellular space)
   Genes: pagP [b0622]

50. Phosphoethanolamine transferase (c-C16:1) (PETNT161pp)
   KDO(2)-lipid (A) + Phosphatidylethanolamine (dihexadec-9enoyl, n-C16:1) → 1,2-Diacyl-sn-glycerol (dihexadec-9-enoyl, n-C16:1) + Phosphoethanolamine KDO(2)-lipid (A)  (periplasm)
   Genes: eptB [b3546]

51. Phosphoethanolamine lipid A transport via vector (periplasm to extracellular) (ENLIPAtex)
   Phosphoethanolamine KDO(2)-lipid (A) [periplasm] → Phosphoethanolamine KDO(2)-lipid (A) [extracellular space]

52. Phosphoethanolamine transferase (c-C16:1) (PETNT181pp)
   KDO(2)-lipid (A) + Phosphatidylethanolamine (dioctadec-11-enoyl, n-C18:1) → 1,2-Diacyl-sn-glycerol (dioctadec-11-enoyl, n-C18:1) + Phosphoethanolamine KDO(2)-lipid (A)  (periplasm)
   Genes: eptB [b3546]

53. Rhamanosyl-N-acetylglucosamyl-undecaprenyl diphosphate O-acetyltransferase (LPS O16 antigen biosynthesis) (O16AT)
   Acetyl-CoA + Rhamanosyl-N-acetylglucosamyl-undecaprenyl diphosphate → O-acetyl-rhamanosyl-N-acetylglucosamyl-undecaprenyl diphosphate + Coenzyme A  (cytosol)
   Genes: wbbJ [b2033]

54. Glucosyltransferase I (LPS O16 antigen biosynthesis) (O16GLCT1)
   O-acetyl-rhamanosyl-N-acetylglucosamyl-undecaprenyl diphosphate + UDPglucose → Glucosyl-O-acetyl-rhamanosyl-N-acetylglucosamyl-undecaprenyl diphosphate + H+ + UDP  (cytosol)
   Genes: wbbK [b2032]

55. Galactofuranosyltransferase (LPS O16 antigen biosynthesis) (O16GALFT)
   Glucosyl-O-acetyl-rhamanosyl-N-acetylglucosamyl-undecaprenyl diphosphate + UDP-D-galacto-1,4-furanose → Galactofuranosyl-glucosyl-O-acetyl-rhamanosyl-N-acetylglucosamyl-undecaprenyl diphosphate + H+ + UDP  (cytosol)
   Genes: wbbI [b2034]

56. Glucosyltransferase II (LPS O16 antigen biosynthesis) (O16GLCT2)
   Galactofuranosyl-glucosyl-O-acetyl-rhamanosyl-N-acetylglucosamyl-undecaprenyl diphosphate + UDPglucose → H+ + O16 antigen undecaprenyl diphosphate + UDP  (cytosol)

57. O16 antigen (flippase, cytoplasm to periplasm) (O16AUNDtpp)
   O16 antigen undecaprenyl diphosphate [cytosol] → O16 antigen undecaprenyl diphosphate [periplasm]
   Genes: rfbX [b2037]

58. O16 antigen polymerase (periplasm) (O16AP1pp)
   2 O16 antigen undecaprenyl diphosphate → H+ + (O16 antigen)x2 undecaprenyl diphosphate + Undecaprenyl diphosphate  (periplasm)
   Genes: wbbH [b2035] and wzzB [b2027]

59. O16 antigen polymerase (periplasm) (O16AP2pp)
   (O16 antigen)x2 undecaprenyl diphosphate + O16 antigen undecaprenyl diphosphate → H+ + (O16 antigen)x3 undecaprenyl diphosphate + Undecaprenyl diphosphate  (periplasm)
   Genes: wbbH [b2035] and wzzB [b2027]

60. O16 antigen polymerase (periplasm) (O16AP3pp)
   (O16 antigen)x3 undecaprenyl diphosphate + O16 antigen undecaprenyl diphosphate → H+ + (O16 antigen)x4 undecaprenyl diphosphate + Undecaprenyl diphosphate  (periplasm)
   Genes: wbbH [b2035] and wzzB [b2027]

61. Sedoheptulose 7-phosphate isomerase (S7PI), EC 5.3.1.28
   Sedoheptulose 7-phosphate → D-Glycero-D-manno-heptose 7-phosphate  (cytosol)
   Genes: gmhA [b0222]

62. D-glycero-D-manno-heptose 7-phosphate kinase (GMHEPK)
   ATP + D-Glycero-D-manno-heptose 7-phosphate → ADP + D-Glycero-D-manno-heptose 1,7-bisphosphate + H+  (cytosol)
   Genes: hldE [b3052]

63. D-glycero-D-manno-heptose 1,7-bisphosphate phosphatase (GMHEPPA)
   D-Glycero-D-manno-heptose 1,7-bisphosphate + H2O → D-Glycero-D-manno-heptose 1-phosphate + Phosphate  (cytosol)
   Genes: gmhB [b0200]

64. D-glycero-D-manno-hepose 1-phosphate adenyltransferase (GMHEPAT), EC 2.7.7.70
   ATP + D-Glycero-D-manno-heptose 1-phosphate + H+ → ADP-D-glycero-D-manno-heptose + Diphosphate  (cytosol)
   Genes: hldE [b3052]

65. ADP-D-glycero-D-manno-heptose epimerase (AGMHE), EC 5.1.3.20
   ADP-D-glycero-D-manno-heptose → ADP-L-glycero-D-manno-heptose  (cytosol)
   Genes: rfaD [b3619]

66. UDP-glucuronate C-4'' decarboxylase (UDPGDC), EC 1.1.1.305
   Nicotinamide adenine dinucleotide + UDP-D-glucuronate → CO2 + Nicotinamide adenine dinucleotide - reduced + UDP-4-keto-pyranose  (cytosol)
   Genes: arnA [b2255]

67. UDP-4''-ketopentose:UDP-4-amino-4-deoxy-L-arabinose aminotransferase (UDPKAAT), EC 2.6.1.87
   L-Glutamate + UDP-4-keto-pyranose ⇌ 2-Oxoglutarate + Uridine 5''-diphospho-{beta}-4-deoxy-4-amino-L-arabinose  (cytosol)
   Genes: arnB [b2253]

68. UDP-L-Ara4N formyltransferase (ULA4NFT), EC 2.1.2.13
   10-Formyltetrahydrofolate + Uridine 5''-diphospho-{beta}-4-deoxy-4-amino-L-arabinose → H+ + 5,6,7,8-Tetrahydrofolate + Uridine 5''-diphospho-{beta}-4-deoxy-4-formamido-L-arabinose  (cytosol)
   Genes: arnA [b2255]